MNXR181289: alcohol dehydrogenase [NAD(P)+]

Reaction: NADH + H(+) + (R)-(+)-citronellal = NAD(+) + (+)-isomenthol
Mass and charge balanced.
Compounds:
- NADH (MNXM10; chebi:57945), C21H27N7O14P2, charge -2, SMILES NC(=O)C1=CN([C@@H]2O[C@H](COP(=O)([O-])OP(=O)([O-])OC[C@H]3O[C@@H](N4C=NC5=C4N=CN=C5N)[C@H](O)[C@@H]3O)[C@@H](O)[C@H]2O)C=CC1
- H(+) (MNXM1; mnx:PROTON), H, charge 1, SMILES [H+]
- (R)-(+)-citronellal (MNXM5387; chebi:299), C10H18O, charge 0, SMILES CC(C)=CCC[C@@H](C)CC=O
- NAD(+) (MNXM8; chebi:57540), C21H26N7O14P2, charge -1, SMILES NC(=O)C1=CC=C[N+]([C@@H]2O[C@H](COP(=O)([O-])OP(=O)([O-])OC[C@H]3O[C@@H](N4C=NC5=C4N=CN=C5N)[C@H](O)[C@@H]3O)[C@@H](O)[C@H]2O)=C1
- (+)-isomenthol (MNXM9354; metacycM:CPD-4944), C10H20O, charge 0, SMILES CC(C)[C@H]1CC[C@@H](C)C[C@@H]1O
EC numbers: 1.1.1.71 (alcohol dehydrogenase [NAD(P)(+)])

The same reaction in each source database:
- ModelSEED rxn35954 (alcohol dehydrogenase [NAD(P)+]; ALCOHOL-DEHYDROGENASE-NADP+-RXN.c.metaexp.CPD-12885_CPD-4944_NAD_NADH; alcohol dehydrogenase [NAD(P)]; alcohol:NAD(P)+ oxidoreductase; aldehyde reductase (NADPH/NADH); retinal reductase): NAD + (+)-isomenthol = NADH + H+ + (R)-(+)-Citronellal
